coroxon
Apis mellifera, Comparative Toxicogenomics Database, MeSH C007130

Effects on cell and tissue processes:
- coroxon results in decreased acetylcholine catabolic process, in Head (PMID 23386834)
- coroxon results in decreased acetylcholine catabolic process, in Intestines (PMID 23386834)
